Pathway figure: Our model of the BRAF mutation positive mitogen-activated protein kinase (MAPK) pathway signaling mechanisms
Paper: BRAF Mutations Classes I, II, and III in NSCLC Patients Included in the SLLIP Trial: The Need for a New Pre-Clinical Treatment Rationale. Jillian Wilhelmina Paulina Bracht, et al. Cancers (Basel). 2019 Sep;11(9):1381. PMC6770188, Figure 5
Automatic matches of the figure's words to Homo sapiens gene names (unchecked): SOS1, GRB2, GAB1, NF1

Caption: Our model of the BRAF mutation positive mitogen-activated protein kinase (MAPK) pathway signaling mechanisms. Activation of receptor tyrosine kinases (RTKs) leads to stimulation of SOS1 through GRB2 and SHP2, and consequently triggers RAS signaling; in contrast neurofibromin 1 (NF1) can inactivate RAS. RAS activation leads to rapidly accelerated fibrosarcoma (RAF) stimulation, and in turn MEK and ERK activation. A negative feedback loop can then inhibit RAS signaling. Class I BRAF mutations induce a strong activation of the RAF kinase, independent of RAS signaling. Combined RAF (dabrafenib) and MEK (trametinib) inhibition was shown to effectively lower MAPK signaling and yielded a 64% response rate in non-small-cell lung cancer (NSCLC) patients. Class II BRAF mutations have similar characteristics, inducing intermediate to high levels of RAF kinase activation, independent of RAS. In this study we have shown that dual RAF and MEK inhibition yielded synergistic results at median drug concentrations, while being antagonistic at either low or high concentrations. In addition, trametinib or dabrafenib treatment combined with SHP2 inhibition (SHP099 or RMC-4550) indicated synergistic interactions. The class III BRAF mutations often co-occur with RTK overexpression, RAS activating mutations, and/or NF1 loss-of-function mutations, indicating that cell growth depends on RAS signaling. For this reason, class III mutations are sensitive to single SHP2 inhibition, and combining trametinib or dabrafenib with SHP2 inhibitors showed strong synergy. RTKs: receptor tyrosine kinases.
